Curated chemical-gene interactions, Comparative Toxicogenomics Database
Organism: Homo sapiens

Interactions in context:
- the compound binds to and results in increased activity of NR1I2 protein (PMID 20869355)
- the compound binds to and results in decreased activity of NR1I3 protein alternative form (PMID 20869355)

Compound: thymol blue (MeSH C013713)
